New Advances in the Diagnosis and Treatment of Autoimmune Lymphoproliferative Syndrome (ALPS)
New Advances in the Diagnosis and Treatment of Autoimmune Lymphoproliferative Syndrome (ALPS). David T. Teachey. Curr Opin Pediatr. ;24(1):1-8. PMC3673763, F1

ALPS is caused by defective Fas-mediated apoptosis. Normally, as part of the down-regulation of the immune response, activated B and T lymphocytes increase Fas expression, and activated T lymphocytes increase expression of Fas ligand. Fas and Fas ligand interact which activates the Fas-associated death domain (FADD) and triggers the caspase cascade, culminating in cellular apoptosis. Fas-mediated signaling is part of the extrinsic apoptotic pathway, because it is activated through the interactiong of cell surface death receptors. In contrast, the intrinsic apoptotic pathway is activated by cellular stressors that lead to decreased mitochondrial membrane permeability with release of apoptosis-inducing substances. © Sue Seif, MA (used with permission).

Possible Homo sapiens genes, matched automatically to the figure's text: CASP8, CASP2, FAS, CASP12, CASP7, CASP3, FADD, CASP5, CASP1, CASP14, CASP10, CASP6, CASP9, CASP4
